SPATA2 (Homo sapiens): relations recorded in Comparative Toxicogenomics Database
This database curates links between chemicals and genes. Its gene-to-gene pairs are inferred by rule, often only because both genes are linked to the same chemical, so the cited papers may not show a direct effect.

SPATA2 has its expression controlled by INS [PMID 28628672].
SPATA2 is affected by 3-isobutyl-1-methyl-7H-xanthine [PMID 28628672]; Arsenic [PMID 25304211]; FR900359 [PMID 37730182]; Gold [PMID 28433809]; all-trans-retinoic acid [PMID 33167477]; atrazine [PMID 22378314]; benzo[a]pyrene [PMID 27901495]; bisphenol F [PMID 28628672]; butanal [PMID 26079696]; copper(II) sulfate [PMID 19549813]; coumarin [PMID 35688186]; cypermethrin [PMID 27704156]; dexamethasone [PMID 28628672]; dicrotophos [PMID 28302478]; dimethylarsinous acid [PMID 23487506]; doxorubicin [PMID 29803840]; indometacin [PMID 28628672]; leflunomide [PMID 28988120]; methylarsonous acid [PMID 23487506]; paracetamol [PMID 22230336, 33387578]; poly(ethylene imine) [PMID 28433809]; sunitinib [PMID 31533062]; tamoxifen [PMID 15590111]; thimerosal [PMID 27188386]; urethane [PMID 28818685].
SPATA2 is affected by valproic acid [PMID 23179753, 25979313, 29154799].